Rotenone (part 5 of 7)
Homo sapiens, Comparative Toxicogenomics Database, MeSH D012402

- zinc protoporphyrin inhibits the reaction [Duloxetine Hydrochloride inhibits the reaction [Rotenone results in increased cell growth]], in Neurons, Cell Line, Tumor (PMID 29134401)
- 17-(dimethylaminoethylamino)-17-demethoxygeldanamycin inhibits the reaction [Rotenone results in decreased cell population proliferation], in Neurons, Cell Line, Tumor (PMID 24304935)
- 2-(2-amino-3-methoxyphenyl)-4H-1-benzopyran-4-one inhibits the reaction [PQQ Cofactor inhibits the reaction [Rotenone results in decreased cell population proliferation]], in Neurons, Cell Line, Tumor (PMID 24755484)
- Bibenzyls inhibits the reaction [Rotenone results in decreased cell population proliferation], in Neurons, Cell Line, Tumor (PMID 28245986)
- PARK7 protein affects the reaction [Rotenone results in decreased cell population proliferation], in HEK293 Cells (PMID 26739068)
- [PARK7 protein affects the susceptibility to Rotenone] which affects cell population proliferation, in HEK293 Cells (PMID 26739068)
- PQQ Cofactor inhibits the reaction [Rotenone results in decreased cell population proliferation], in Neurons, Cell Line, Tumor (PMID 24755484)
- [Rotenone co-treated with SNCA protein alternative form] results in decreased cell population proliferation, in PC12 Cells (PMID 23128054)
- Rotenone promotes the reaction [Staurosporine results in decreased cell population proliferation], in Thymus Gland, Cell Line, Tumor (PMID 21223980)
- Rotenone results in decreased cell population proliferation, in Thymus Gland, Cell Line, Tumor (PMID 21223980)
- Rotenone results in decreased cell population proliferation, in HEK293 Cells (PMID 21223980, 26739068)
- Rotenone results in decreased cell population proliferation, in HeLa Cells (PMID 17697112)
- Rotenone results in decreased cell population proliferation, in Breast, Cell Line, Tumor (PMID 17697112)
- Rotenone results in decreased cell population proliferation, in Embryonic Structures, Neural Stem Cells (PMID 23807224)
- Rotenone results in decreased cell population proliferation, in Neurons, Cell Line, Tumor (PMID 24304935, 24631677, 24755484)
- Rotenone results in decreased cell population proliferation, in Hep G2 Cells (PMID 23963993, 34642769)
- Rotenone results in decreased cell population proliferation, in MCF-7 Cells (PMID 22560901)
- Rotenone results in decreased cell population proliferation, in Skin, Cell Line, Tumor (PMID 20100866)
- [SNCA protein results in increased susceptibility to Rotenone] which results in decreased cell population proliferation, in Neurons, Cell Line, Tumor (PMID 26963176)
- Staurosporine promotes the reaction [Rotenone results in decreased cell population proliferation], in Thymus Gland, Cell Line, Tumor (PMID 21223980)
- geraniol inhibits the reaction [Rotenone results in decreased cell redox homeostasis], in Neural Stem Cells, Cell Line, Tumor (PMID 30141137)
- Rotenone results in decreased cell redox homeostasis, in Neural Stem Cells, Cell Line, Tumor (PMID 30141137)
- 1-((5-chloro-1H-indol-2-yl)carbonyl)-4-methylpiperazine promotes the reaction [Rotenone results in decreased cellular metabolic process], in Neurons, Cell Line, Tumor (PMID 30408497)
- 2,3-dioxo-6-nitro-7-sulfamoylbenzo(f)quinoxaline inhibits the reaction [Kynurenine inhibits the reaction [Rotenone results in decreased cellular metabolic process]], in Dopaminergic Neurons, Cell Line, Tumor (PMID 37979659)
- 2-Amino-5-phosphonovalerate inhibits the reaction [Kynurenine inhibits the reaction [Rotenone results in decreased cellular metabolic process]], in Dopaminergic Neurons, Cell Line, Tumor (PMID 37979659)
- baicalin inhibits the reaction [Rotenone affects cellular metabolic process], in THP-1 Cells (PMID 36446982)
- [Deoxyglucose results in increased susceptibility to Rotenone] which results in decreased cellular metabolic process, in Hep G2 Cells (PMID 34642769)
- FBXO22 protein inhibits the reaction [Rotenone results in decreased cellular metabolic process], in Neurons, Cell Line, Tumor (PMID 34182063)
- [Galactose results in increased susceptibility to Rotenone] which results in decreased cellular metabolic process, in Hep G2 Cells (PMID 32607615, 34642769)
- HG-10-102-01 affects the reaction [Rotenone affects cellular metabolic process], in Neurons, Cell Line, Tumor (PMID 31814881)
- Kynurenine inhibits the reaction [Rotenone results in decreased cellular metabolic process], in Dopaminergic Neurons, Cell Line, Tumor (PMID 37979659)
- [Nitrofurantoin affects the susceptibility to Rotenone] which affects cellular metabolic process, in Hepatocytes, Cells, Cultured (PMID 34021431)
- [Nitrofurantoin affects the susceptibility to Rotenone] which affects cellular metabolic process, in Hep G2 Cells (PMID 34021431)
- PHLPP1 protein inhibits the reaction [FBXO22 protein inhibits the reaction [Rotenone results in decreased cellular metabolic process]], in Neurons, Cell Line, Tumor (PMID 34182063)
- Rotenone affects cellular metabolic process, in Neurons, Cell Line, Tumor (PMID 31814881)
- Rotenone affects cellular metabolic process, in THP-1 Cells (PMID 36446982)
- [Rotenone co-treated with Antimycin A] results in decreased cellular metabolic process, in Neurons, Cell Line, Tumor (PMID 34029635)
- Rotenone inhibits the reaction [evodiamine results in decreased cellular metabolic process], in Stomach, Cell Line, Tumor (PMID 34808100)
- Rotenone promotes the reaction [[Galactose results in increased susceptibility to Sterigmatocystin] promotes the reaction [Sterigmatocystin results in decreased cellular metabolic process]], in Neurons, Cell Line, Tumor (PMID 32553934)
- Rotenone results in decreased cellular metabolic process, in Microglia, Cell Line, Transformed (PMID 31648047)
- Rotenone results in decreased cellular metabolic process, in Neurons, Cell Line, Tumor (PMID 30408497, 32001317, 33512557)
- Rotenone results in decreased cellular metabolic process, in Kidney, Cell Line, Transformed (PMID 32607615)
- Rotenone results in decreased cellular metabolic process, in Hep G2 Cells (PMID 32607615)
- Rotenone results in decreased cellular metabolic process, in Dopaminergic Neurons, Cell Line, Transformed (PMID 32870474)
- Rotenone results in decreased cellular metabolic process, in Hepatocytes, Cells, Cultured (PMID 34021431)
- Rotenone results in decreased cellular metabolic process, in Neurons, Cell Line, Transformed (PMID 33512557)
- Rotenone results in decreased cellular metabolic process, in Kidney Tubules, Proximal, Cells, Cultured (PMID 36586010)
- Rotenone results in decreased cellular metabolic process, in Dermis, Fibroblasts, Cell Line (PMID 37394047)
- Rotenone results in decreased cellular metabolic process, in Dopaminergic Neurons, Cell Line, Tumor (PMID 37979659)
- Ascorbic Acid inhibits the reaction [chromium hexavalent ion promotes the reaction [Rotenone results in decreased cellular respiration]], in HeLa Cells, Mitochondria (PMID 24732427)
- chromium hexavalent ion promotes the reaction [Rotenone results in decreased cellular respiration], in HeLa Cells, Mitochondria (PMID 24732427)
- Rosiglitazone inhibits the reaction [Rotenone results in decreased cellular respiration], in Neurons, Cell Line, Tumor (PMID 24374061)
- [Rotenone co-treated with Antimycin A] inhibits the reaction [Carbonyl Cyanide p-Trifluoromethoxyphenylhydrazone inhibits the reaction [WZ35 compound results in decreased cellular respiration]], in Stomach, Cell Line, Tumor (PMID 31958483)
- Rotenone results in decreased cellular respiration, in Brain, Cell Line, Tumor (PMID 11164812)
- Rotenone results in decreased cellular respiration, in Neurons, Cell Line, Tumor (PMID 24374061, 28359145)
- Rotenone results in decreased cellular respiration, in Kidney, Cell Line, Transformed (PMID 32607615)
- Rotenone results in decreased cellular respiration, in Hep G2 Cells (PMID 32607615)
- Rotenone results in decreased cellular respiration, in Neurons, Cell Line, Transformed, Mitochondria (PMID 33512557)
- Rotenone results in decreased cellular respiration, in HeLa Cells, Mitochondria (PMID 24732427)
- Bibenzyls inhibits the reaction [Rotenone results in increased cellular response to DNA damage stimulus], in Neurons, Cell Line, Tumor (PMID 28245986)
- [ERCC6 protein affects the susceptibility to Rotenone] which affects cellular response to DNA damage stimulus, in Fibroblasts, Cells, Cultured (PMID 25136123)
- Resveratrol inhibits the reaction [Rotenone results in increased cellular response to DNA damage stimulus], in Neurons, Cell Line, Tumor (PMID 21778691)
- Rotenone results in increased cellular response to DNA damage stimulus, in Neurons, Cell Line, Tumor (PMID 21778691, 28245986)
- Rotenone results in increased cellular response to DNA damage stimulus, in HCT116 Cells (PMID 19591892)
- Rotenone results in increased cellular response to rotenone, in HL-60 Cells (PMID 12496265)
- Rotenone results in increased detection of oxidative stress, in Dermis, Fibroblasts, Cell Line (PMID 37394047)
- [Rotenone results in increased detection of oxidative stress] which results in increased abundance of Nitric Oxide, in Dermis, Fibroblasts, Cell Line (PMID 37394047)
- [Rotenone results in increased detection of oxidative stress] which results in increased abundance of Reactive Oxygen Species, in Dermis, Fibroblasts, Cell Line (PMID 37394047)
- [Rotenone results in increased detection of oxidative stress] which results in increased abundance of Superoxides, in Dermis, Fibroblasts, Cell Line (PMID 37394047)
- [Rotenone results in increased detection of oxidative stress] which results in increased lipid oxidation, in Dermis, Fibroblasts, Cell Line (PMID 37394047)
- [[Rotenone results in increased detection of oxidative stress] which results in increased lipid oxidation] which results in increased abundance of Thiobarbituric Acid Reactive Substances, in Dermis, Fibroblasts, Cell Line (PMID 37394047)
- Rotenone inhibits the reaction [sodium arsenite results in increased DNA catabolic process, endonucleolytic], in U937 Cells (PMID 28703385)
- Rotenone affects DNA methylation on cytosine within a CG sequence, in HEK293 Cells (PMID 32178731)
- baicalin inhibits the reaction [[Rotenone results in increased DNA modification] which results in increased abundance of 8-Hydroxy-2'-Deoxyguanosine], in THP-1 Cells (PMID 36446982)
- MitoTEMPO inhibits the reaction [Rotenone promotes the reaction [3-(2'-deoxy-beta-D-erythro-pentofuranosyl)pyrimido(1,2-alpha)purin-10(3H)-one results in increased DNA modification]], in Colon, Cell Line, Tumor, Mitochondria, Chromosomes (PMID 29438559)
- MitoTEMPO inhibits the reaction [Rotenone promotes the reaction [3-(2'-deoxy-beta-D-erythro-pentofuranosyl)pyrimido(1,2-alpha)purin-10(3H)-one results in increased DNA modification]], in HEK293 Cells, Mitochondria, Chromosomes (PMID 29438559)
- MitoTEMPO inhibits the reaction [Rotenone promotes the reaction [3-(2'-deoxy-beta-D-erythro-pentofuranosyl)pyrimido(1,2-alpha)purin-10(3H)-one results in increased DNA modification]], in Hep G2 Cells, Mitochondria, Chromosomes (PMID 29438559)
- Rotenone promotes the reaction [3-(2'-deoxy-beta-D-erythro-pentofuranosyl)pyrimido(1,2-alpha)purin-10(3H)-one results in increased DNA modification], in Colon, Cell Line, Tumor, Mitochondria, Chromosomes (PMID 29438559)
- Rotenone promotes the reaction [3-(2'-deoxy-beta-D-erythro-pentofuranosyl)pyrimido(1,2-alpha)purin-10(3H)-one results in increased DNA modification], in HEK293 Cells, Mitochondria, Chromosomes (PMID 29438559)
- Rotenone promotes the reaction [3-(2'-deoxy-beta-D-erythro-pentofuranosyl)pyrimido(1,2-alpha)purin-10(3H)-one results in increased DNA modification], in Hep G2 Cells, Mitochondria, Chromosomes (PMID 29438559)
- Rotenone results in increased DNA modification, in THP-1 Cells (PMID 36446982)
- [Rotenone results in increased DNA modification] which results in increased abundance of 8-Hydroxy-2'-Deoxyguanosine, in THP-1 Cells (PMID 36446982)
- Rotenone affects epigenetic regulation of gene expression, in HEK293 Cells (PMID 32178731)
- Rotenone results in increased exosomal secretion, in Prostate, Stem Cells, Tumor Cells, Cultured (PMID 25682864)
- Rotenone results in increased exosomal secretion, in Breast, Stem Cells, Tumor Cells, Cultured (PMID 25682864)
- Rotenone results in increased glutamine catabolic process, in Neurons, Cell Line, Tumor (PMID 25800467)
- 2-(2-amino-3-methoxyphenyl)-4H-1-benzopyran-4-one inhibits the reaction [PQQ Cofactor inhibits the reaction [Rotenone results in decreased glutathione biosynthetic process]], in Neurons, Cell Line, Tumor (PMID 24755484)
- Bibenzyls inhibits the reaction [Rotenone results in decreased glutathione biosynthetic process], in Neurons, Cell Line, Tumor (PMID 28245986)
- PQQ Cofactor inhibits the reaction [Rotenone results in decreased glutathione biosynthetic process], in Neurons, Cell Line, Tumor (PMID 24755484)
- Rotenone results in decreased glutathione biosynthetic process, in Neurons, Cell Line, Tumor (PMID 24755484, 27053302, 28245986)
- Rotenone results in decreased glutathione biosynthetic process, in Hep G2 Cells (PMID 23963993)
- SIRT3 protein inhibits the reaction [Rotenone results in decreased glutathione biosynthetic process], in Neurons, Cell Line, Tumor (PMID 27053302)
- geraniol inhibits the reaction [Rotenone results in increased glutathione metabolic process], in Neural Stem Cells, Cell Line, Tumor (PMID 30141137)
- geraniol inhibits the reaction [[Rotenone results in increased glutathione metabolic process] which results in decreased abundance of Glutathione], in Neural Stem Cells, Cell Line, Tumor (PMID 30141137)
- [Nitrofurantoin affects the susceptibility to Rotenone] which affects glutathione metabolic process, in Hepatocytes, Cells, Cultured, Intracellular Space (PMID 34021431)
- [Nitrofurantoin affects the susceptibility to Rotenone] which affects glutathione metabolic process, in Hep G2 Cells, Intracellular Space (PMID 34021431)
- [[Nitrofurantoin affects the susceptibility to Rotenone] which affects glutathione metabolic process] which affects the abundance of Glutathione, in Hepatocytes, Cells, Cultured, Intracellular Space (PMID 34021431)
- [[Nitrofurantoin affects the susceptibility to Rotenone] which affects glutathione metabolic process] which affects the abundance of Glutathione, in Hep G2 Cells, Intracellular Space (PMID 34021431)
- Rotenone affects glutathione metabolic process, in Hepatocytes, Cells, Cultured, Intracellular Space (PMID 34021431)
- [Rotenone affects glutathione metabolic process] which results in decreased abundance of Glutathione, in Hepatocytes, Cells, Cultured, Intracellular Space (PMID 34021431)
- Rotenone results in increased glutathione metabolic process, in Neural Stem Cells, Cell Line, Tumor (PMID 30141137, 31408661)
- [Rotenone results in increased glutathione metabolic process] which results in decreased abundance of Glutathione, in Neural Stem Cells, Cell Line, Tumor (PMID 30141137, 31408661)
- Rotenone affects the reaction [[Glucose results in increased glycolytic process] which affects NADP biosynthetic process], in Hep G2 Cells, Cytoplasm (PMID 31654802)
- Rotenone results in increased glycolytic process, in Kidney, Cell Line, Transformed (PMID 32607615)
- Rotenone results in increased glycolytic process, in Hep G2 Cells (PMID 32607615)
- Rotenone results in decreased histone H2A-K119 monoubiquitination, in Neurons, Cell Line, Tumor (PMID 33157086)
- echinacoside inhibits the reaction [Rotenone results in increased hydrogen peroxide biosynthetic process], in HeLa Cells (PMID 23189969)
- echinacoside inhibits the reaction [Rotenone results in increased hydrogen peroxide biosynthetic process], in HEK293 Cells (PMID 23189969)
- echinacoside inhibits the reaction [Rotenone results in increased hydrogen peroxide biosynthetic process], in Neurons, Cell Line, Tumor (PMID 23189969)
- kaempferol inhibits the reaction [Rotenone results in increased hydrogen peroxide biosynthetic process], in Neurons, Cell Line, Tumor (PMID 20594614)
- Rotenone results in increased hydrogen peroxide biosynthetic process, in HeLa Cells (PMID 23189969)
- Rotenone results in increased hydrogen peroxide biosynthetic process, in HEK293 Cells (PMID 23189969)
- Rotenone results in increased hydrogen peroxide biosynthetic process, in Neurons, Cell Line, Tumor (PMID 20594614, 23189969)
- Rotenone results in increased lactate biosynthetic process, in Skin, Cell Line, Tumor (PMID 20100866)
- FBXO22 protein inhibits the reaction [Rotenone results in increased lactate dehydrogenase activity], in Neurons, Cell Line, Tumor (PMID 34182063)
- [Nitrofurantoin affects the susceptibility to Rotenone] which affects lactate dehydrogenase activity, in Hep G2 Cells, Extracellular Space (PMID 34021431)
- PHLPP1 protein inhibits the reaction [FBXO22 protein inhibits the reaction [Rotenone results in increased lactate dehydrogenase activity]], in Neurons, Cell Line, Tumor (PMID 34182063)
- Rotenone results in increased lactate dehydrogenase activity, in Skin, Cell Line, Tumor (PMID 32360863)
- Rotenone results in increased lactate dehydrogenase activity, in Neurons, Cell Line, Tumor (PMID 34182063)
- Rotenone promotes the reaction [[Asbestos, Crocidolite affects lactate metabolic process] which results in increased abundance of Lactic Acid], in Bronchi, Epithelial Cells, Cell Line, Transformed (PMID 32006662)
- Rotenone promotes the reaction [[[potassium chromate(VI) results in increased abundance of Chromates] which affects lactate metabolic process] which results in increased abundance of Lactic Acid], in Bronchi, Epithelial Cells, Cell Line, Transformed (PMID 32006662)
- Rotenone promotes the reaction [[[sodium arsenite results in increased abundance of Arsenic] which affects lactate metabolic process] which results in increased abundance of Lactic Acid], in Bronchi, Epithelial Cells, Cell Line, Transformed (PMID 32006662)
- Acetylcysteine inhibits the reaction [[Rotenone affects lipid catabolic process] which results in increased abundance of 4-hydroxy-2-nonenal], in Placenta, Cell Line, Tumor (PMID 32092105)
- Acetylcysteine inhibits the reaction [[Rotenone affects lipid catabolic process] which results in increased abundance of 4-hydroxy-2-nonenal], in Placenta, Cell Line, Tumor, Trophoblasts (PMID 32092105)
- Bibenzyls inhibits the reaction [Rotenone results in increased lipid catabolic process], in Neurons, Cell Line, Tumor (PMID 28245986)
- GAPDH protein polymorphism promotes the reaction [[Rotenone affects lipid catabolic process] which results in increased abundance of Thiobarbituric Acid Reactive Substances], in Neurons, Cell Line, Tumor (PMID 29886133)
- Rotenone affects lipid catabolic process, in Placenta, Cell Line, Tumor, Trophoblasts (PMID 32092105)
- Rotenone affects lipid catabolic process, in Placenta, Cell Line, Tumor (PMID 32092105)
- Rotenone affects lipid catabolic process, in Neurons, Cell Line, Tumor (PMID 29886133)
- [Rotenone affects lipid catabolic process] which results in increased abundance of 4-hydroxy-2-nonenal, in Placenta, Cell Line, Tumor, Trophoblasts (PMID 32092105)
- [Rotenone affects lipid catabolic process] which results in increased abundance of 4-hydroxy-2-nonenal, in Placenta, Cell Line, Tumor (PMID 32092105)
- [Rotenone affects lipid catabolic process] which results in increased abundance of Thiobarbituric Acid Reactive Substances, in Neurons, Cell Line, Tumor (PMID 29886133)
- Rotenone results in increased lipid catabolic process, in Hep G2 Cells (PMID 23963993)
- Rotenone results in increased lipid catabolic process, in Neurons, Cell Line, Tumor (PMID 28245986)
- Rotenone results in increased lipid droplet formation, in Liver, Cell Line (PMID 37046073)
- AKT activator SC79 inhibits the reaction [Rotenone results in increased lipid oxidation], in Neural Stem Cells, Cell Line, Tumor (PMID 31342299)
- AKT activator SC79 inhibits the reaction [[Rotenone results in increased lipid oxidation] which results in increased abundance of Thiobarbituric Acid Reactive Substances], in Neural Stem Cells, Cell Line, Tumor (PMID 31342299)
- geraniol inhibits the reaction [Rotenone results in increased lipid oxidation], in Neural Stem Cells, Cell Line, Tumor (PMID 30141137)
- geraniol inhibits the reaction [[Rotenone results in increased lipid oxidation] which results in increased abundance of Thiobarbituric Acid Reactive Substances], in Neural Stem Cells, Cell Line, Tumor (PMID 30141137)
- Rotenone results in increased lipid oxidation, in Neural Stem Cells, Cell Line, Tumor (PMID 30141137, 31342299, 31408661)
- [Rotenone results in increased lipid oxidation] which results in increased abundance of Malondialdehyde, in Neural Stem Cells, Cell Line, Tumor (PMID 31408661)
- [Rotenone results in increased lipid oxidation] which results in increased abundance of Thiobarbituric Acid Reactive Substances, in Neural Stem Cells, Cell Line, Tumor (PMID 30141137, 31342299)
- [SNCA protein affects the susceptibility to Rotenone] which affects locomotion involved in locomotory behavior (PMID 27585560)
- Rotenone affects locomotory behavior (PMID 25130663)
- SNCA gene mutant form promotes the reaction [Rotenone affects locomotory behavior] (PMID 25130663)
- ATP6V0A1 protein affects the reaction [Rifampin inhibits the reaction [Rotenone results in increased lysosomal lumen pH elevation]], in Microglia, Cell Line, Transformed, Lysosomes (PMID 31648047)
- Rifampin inhibits the reaction [Rotenone results in increased lysosomal lumen pH elevation], in Microglia, Cell Line, Transformed, Lysosomes (PMID 31648047)
- Rotenone results in increased lysosomal lumen pH elevation, in Microglia, Cell Line, Transformed, Lysosomes (PMID 31648047)
- Rotenone results in decreased maintenance of protein location in mitochondrion, in Hepatocytes, Cell Line, Tumor (PMID 28940366)
- [Rotenone results in decreased maintenance of protein location in mitochondrion] which affects the localization of MFN2 protein, in Hepatocytes, Cell Line, Tumor (PMID 28940366)
- ropinirole inhibits the reaction [Rotenone results in increased MAPK cascade], in Neurons, Cell Line, Tumor (PMID 18242171)
- Rotenone results in increased MAPK cascade, in Neurons, Cell Line, Tumor (PMID 18242171)
- alpha-Amino-3-hydroxy-5-methyl-4-isoxazolepropionic Acid inhibits the reaction [Kynurenine inhibits the reaction [[Rotenone affects regulation of mitochondrial membrane potential] which results in increased membrane depolarization]], in Dopaminergic Neurons, Cell Line, Tumor, Mitochondria (PMID 37979659)
- Kynurenine inhibits the reaction [[Rotenone affects regulation of mitochondrial membrane potential] which results in increased membrane depolarization], in Dopaminergic Neurons, Cell Line, Tumor, Mitochondria (PMID 37979659)
- [N-Methylaspartate co-treated with Glycine] inhibits the reaction [Kynurenine inhibits the reaction [[Rotenone affects regulation of mitochondrial membrane potential] which results in increased membrane depolarization]], in Dopaminergic Neurons, Cell Line, Tumor, Mitochondria (PMID 37979659)
- [Rotenone affects regulation of mitochondrial membrane potential] which results in increased membrane depolarization, in Dopaminergic Neurons, Cell Line, Tumor, Mitochondria (PMID 37979659)
- Rotenone results in increased membrane depolarization, in Dopaminergic Neurons, Cell Line, Tumor, Mitochondria (PMID 37979659)
- Rotenone results in increased membrane lipid catabolic process, in Skin, Fibroblasts (PMID 15647387)
- Rotenone results in increased membrane lipid catabolic process, in Induced Pluripotent Stem Cells (PMID 28962525)
- Bibenzyls inhibits the reaction [Rotenone results in decreased membrane organization], in Neurons, Cell Line, Tumor (PMID 28245986)
- Rotenone results in decreased membrane organization, in Neurons, Cell Line, Tumor (PMID 28245986)
- PARK7 protein inhibits the reaction [Rotenone results in increased microglial cell activation], in Substantia Nigra, Microglia (PMID 29649621)
- Rotenone inhibits the reaction [INS protein results in increased micronucleus organization], in HL-60 Cells (PMID 32305330)
- Rotenone results in increased micronucleus organization, in Dermis, Fibroblasts, Cell Line (PMID 37394047)
- [Rotenone co-treated with Glucose deficiency co-treated with Galactose] results in decreased mitochondrial ATP synthesis coupled electron transport, in Hep G2 Cells (PMID 25746382)
- AKT activator SC79 inhibits the reaction [Rotenone results in increased mitochondrial depolarization], in Neural Stem Cells, Cell Line, Tumor (PMID 31342299)
- Rotenone results in increased mitochondrial depolarization, in Neural Stem Cells, Cell Line, Tumor (PMID 31342299)
- Rosiglitazone inhibits the reaction [Rotenone results in decreased mitochondrial DNA replication], in Neurons, Cell Line, Tumor (PMID 24374061)
- Rotenone results in decreased mitochondrial DNA replication, in Neurons, Cell Line, Tumor (PMID 24374061)
- dorsomorphin inhibits the reaction [PQQ Cofactor inhibits the reaction [Rotenone results in decreased mitochondrial proliferation]], in Bone Marrow, Cell Line, Tumor (PMID 32860006)
- PQQ Cofactor inhibits the reaction [Rotenone results in decreased mitochondrial proliferation], in Bone Marrow, Cell Line, Tumor (PMID 32860006)
- Rotenone results in decreased mitochondrial proliferation, in Bone Marrow, Cell Line, Tumor (PMID 32860006)
- FMC1 protein promotes the reaction [Rotenone results in decreased mitochondrial respiratory chain complex I assembly], in Neural Stem Cells, Cell Line, Tumor (PMID 29371327)
- Rotenone results in decreased mitochondrial respiratory chain complex I assembly, in Neural Stem Cells, Cell Line, Tumor (PMID 29371327)
- kaempferol inhibits the reaction [Rotenone results in decreased mitochondrion organization], in Neurons, Cell Line, Tumor (PMID 20594614)
- MIR146A affects the reaction [Rotenone results in decreased mitochondrion organization], in Cell Line, Tumor, Mitochondria (PMID 32392329)
- [PARK7 protein affects the susceptibility to Rotenone] which affects mitochondrion organization, in HEK293 Cells (PMID 26739068)
- PINK1 protein affects the reaction [Rotenone results in decreased mitochondrion organization], in Neurons, Cell Line, Tumor (PMID 24792327)
- PQQ Cofactor inhibits the reaction [Rotenone results in decreased mitochondrion organization], in Neurons, Cell Line, Tumor (PMID 30240821)
- Rotenone results in decreased mitochondrion organization, in Neurons, Cell Line, Tumor (PMID 20594614, 24374061, 24792327)
- Rotenone results in decreased mitochondrion organization, in Prostate, Stem Cells, Tumor Cells, Cultured (PMID 25682864)
- Rotenone results in decreased mitochondrion organization, in Breast, Stem Cells, Tumor Cells, Cultured (PMID 25682864)
- Rotenone results in decreased mitochondrion organization, in HEK293 Cells (PMID 26739068)
- Rotenone results in decreased mitochondrion organization, in Cell Line, Tumor, Mitochondria (PMID 32392329)
- 4,5,6,7-tetrabromobenzotriazole inhibits the reaction [[Rotenone results in increased mitophagy] which results in increased expression of DNM1L protein], in Neurons, Cell Line, Tumor, Mitochondria (PMID 37156403)
- 4,5,6,7-tetrabromobenzotriazole inhibits the reaction [[Rotenone results in increased mitophagy] which results in increased expression of PINK1 protein], in Neurons, Cell Line, Tumor, Mitochondria (PMID 37156403)
- 4,5,6,7-tetrabromobenzotriazole inhibits the reaction [[Rotenone results in increased mitophagy] which results in increased expression of PRKN protein], in Neurons, Cell Line, Tumor, Mitochondria (PMID 37156403)
- 4,5,6,7-tetrabromobenzotriazole inhibits the reaction [[Rotenone results in increased mitophagy] which results in increased lipidation of MAP1LC3B protein], in Neurons, Cell Line, Tumor, Mitochondria (PMID 37156403)
- CSNK2A1 protein affects the reaction [[Rotenone results in increased mitophagy] which results in decreased expression of FUNDC1 protein], in HeLa Cells, Mitochondria (PMID 37156403)
- CSNK2A1 protein affects the reaction [[Rotenone results in increased mitophagy] which results in decreased expression of FUNDC1 protein], in Neurons, Cell Line, Tumor, Mitochondria (PMID 37156403)
